MNXR100764: Hypotaurine oxidase

Reaction: 2 taurine (MNXM282) = 2 hypotaurine (MNXM726) + O2 (MNXM735438)
Mass and charge balanced.

The same reaction in each source database:
- BiGG HYPTROX (Hypotaurine oxidase): 2 Taurine C2H7NO3S = 2 H+ + O2 O2 + 2 Hypotaurine; 2-Aminoethanesulfinic acid
- BiGG HYPTROX_cho (Hypotaurine oxidase): 2 Taurine C2H7NO3S = O2 O2 + 2 Hypotaurine; 2-Aminoethanesulfinic acid
- BiGG HYPTROXe (Hypotaurine Oxidase, Extracellular): 2 Taurine C2H7NO3S = O2 O2 + 2 Hypotaurine; 2-Aminoethanesulfinic acid
- VMH HYPTROX: O2 + 2 Hypotaurine => 2 Taurine
- VMH HYPTROXe: O2 + 2 Hypotaurine => 2 Taurine
